MNXR173819: fatty acid:hydroperoxide oxidoreductase (RH-hydroxylating)

Reaction: 3-Hydroxy fatty acid (MNXM728535) + H2O (WATER) = H2O2 (MNXM732620) + Fatty acid (MNXM739622)
Not balanced or not checked.
EC numbers: 1.11.2.4 (fatty-acid peroxygenase)

The same reaction in each source database:
- ModelSEED rxn16589 (fatty acid:hydroperoxide oxidoreductase (RH-hydroxylating); R09741): H2O2 + Fatty acid = H2O + 3-Hydroxy fatty acid
